Organism: Bos taurus
Type: enzyme
General function: Cell wall/membrane/envelope biogenesis

Pathways
Protein glycosylation; Protein modification

Associated metabolites
Sucrose; Calcium; Manganese

Protein: UDP-N-acetyl-alpha-D-galactosamine:polypeptide N-acetylgalactosaminyltransferase 6 (GalNAc-T6) (gene GALNT6, UniProt A6H6Z5, BMDBP00644)